2-[(7,7-dichloro-3-hydroxy-2-methyloctanoyl)oxy]-3-hydroxy-3-methylbutanoyl-[PCP1 domain within HctE NRPS] (cpd48754) in ModelSEED biochemistry

formula C28H48Cl2N3O13PR2S, charge 0; SMILES *[NH2+][C@@H](COP(=O)([O-])OCC(C)(C)[C@@H](O)C(=O)NCCC(=O)NCCSC(=O)C(OC(=O)C(C)C(O)CCCC(C)(Cl)Cl)C(C)(C)O)C(*)=O

MetaCyc HctE-Intermediate-1

Formed in:
- 2,3-dihydroxy-3-methylbutanoyl-[PCP1 domain within HctE NRPS] + a 7,7-dichloro-3-hydroxyl-2-methyloctanoyl-[acp domain within HctD PKS] <=> a holo acp domain within [HctD PKS] + 2-[(7,7-dichloro-3-hydroxy-2-methyloctanoyl)oxy]-3-hydroxy-3-methylbutanoyl-[PCP1 domain within HctE NRPS] (rxn57978)
Consumed in:
- FMN + an L-cysteinyl-[PCP2 domain within HctE NRPS] + 2-[(7,7-dichloro-3-hydroxy-2-methyloctanoyl)oxy]-3-hydroxy-3-methylbutanoyl-[PCP1 domain within HctE NRPS] <=> H2O + H+ + FMNH2 + a holo PCP1 domain within [HctE NRPS] + hectochlorin intermediate-[HctE NRPS] (rxn57640)